De novo and salvage pathway synthesis of dTMP in the nucleus
Human mutations in methylenetetrahydrofolate dehydrogenase 1 impair nuclear de novo thymidylate biosynthesis. Martha S. Field, et al. Proc Natl Acad Sci U S A. 2015 Jan 13;112(2):400-405. PMC4299200, Fig. 1

De novo and salvage pathway synthesis of dTMP in the nucleus. 1C metabolism is required for the synthesis of purines, dTMP, and methionine. Formate is a major source of 1C units, which are generated in the mitochondria. Mitochondrial-derived formate can enter the cytoplasm and function as a 1C unit for folate metabolism through the activity of MTHFD1. At S phase, the enzymes of the dTMP synthesis pathway undergo SUMO-dependent translocation to the nucleus. The 1C is labeled in bold. Inset shows the thymidylate synthesis cycle, which involves the enzymes MTHFD1, SHMT1, SHMT2α, TYMS, and DHFR as well as the salvage pathway. AdoHcy, S-adenosylhomocysteine; AICAR Tfase, aminoimidazolecarboxamide ribonucleotide transformylase; AdoMet, S-adenosylmethionine; DHF, dihydrofolate; DHFR, dihydrofolate reductase; dUMP, deoxyuridine monophosphate; GAR Tfase, glycinamide ribonucleotide transformylase; MTHFD1 (C), MTHFD1 C activity; MTHFD1 (D), MTHFD1 D activity; MTHFD1 (S), MTHFD1 synthase activity; MTR, methionine synthase; MTHFR, 5,10-methylenetetrahydrofolate reductase; SUMO, small ubiquitin-like modifier.

Automatic matches of the figure's words to Homo sapiens gene names (unchecked): MTHFD1, MTHFR, SHMT1, MTR, TYMS, DHFR
